An enzyme

[Reaction]
  UDP-glucose + (20S,22S,25S)-22,25-epoxyfurost-5-ene-3beta,26-diol = UDP + (20S,22S,25S)-22,25-epoxyfurost-5-ene-3beta,26-diol 3-O-beta-D-glucoside

[Reactions in KEGG]
  UDP-glucose + Nuatigenin <=> UDP + Nuatigenin 3beta-D-glucopyranoside (R04577)

[Substrates]
  UDP-glucose; (20S,22S,25S)-22,25-epoxyfurost-5-ene-3beta,26-diol

[Products]
  UDP; (20S,22S,25S)-22,25-epoxyfurost-5-ene-3beta,26-diol 3-O-beta-D-glucoside

Name of this enzyme: nuatigenin 3beta-glucosyltransferase
EC 2.4.1.192
Class: Transferases > Glycosyltransferases > Hexosyltransferases
Systematic name: UDP-glucose:(20S,22S,25S)-22,25-epoxyfurost-5-ene-3beta,26-diol 3-O-beta-D-glucosyltransferase
Also called: uridine diphosphoglucose-nuatigenin glucosyltransferase

[Comment]
  Some other sapogenins can act as glucosyl acceptors. Involved in the biosynthesis of plant saponins. Not identical with EC 2.4.1.173 (sterol 3beta-glucosyltransferase) or EC 2.4.1.193 (sarsapogenin 3beta-glucosyltransferase).

[History]
  EC 2.4.1.192 created 1992

[References]
  Kalinowska M and Wojciechowski ZA. Enzymatic-synthesis of nuatigenin 3-beta-D-glucoside in oat (Avena sativa) leaves. Phytochemistry 25:2525-2529 (1986)
  Kalinowska M and Wojciechowski ZA. Subcellular-localization of UDPG-nuatigenin glucosyltransferase in oat leaves. Phytochemistry 26:353-357 (1987)
